Reaction: UDP-alpha-D-glucose:diglucosyl-enterobactin 5'-C-beta-D-glucosyltransferase (configuration-inverting)
KEGG reaction R12471

Equation:
UDP-glucose + Diglucosyl-enterobactin <=> UDP + Triglucosyl-enterobactin

Compounds:
UDP (C00015, C9H14N2O12P2)
UDP-glucose (C00029, C15H24N2O17P2)
Diglucosyl-enterobactin (C22181, C42H47N3O25)
Triglucosyl-enterobactin (C22182, C48H57N3O30)

Enzymes:
enterobactin C-glucosyltransferase (EC 2.4.1.369)

Cross-references:
RHEA: 59103
